An enzyme

Reaction
CMP-N-acylneuraminate + H2O = CMP + N-acylneuraminate

Reactions in KEGG
CMP-N-acylneuraminate + H2O <=> CMP + N-Acylneuraminate (R02598)

Substrates
CMP-N-acylneuraminate; H2O

Products
CMP; N-acylneuraminate

Name of this enzyme: CMP-N-acylneuraminate phosphodiesterase
EC 3.1.4.40
Class: Hydrolases > Acting on ester bonds > Phosphoric-diester hydrolases
Systematic name: CMP-N-acylneuraminate N-acylneuraminohydrolase
Also called: CMP-sialate hydrolase; CMP-sialic acid hydrolase; CMP-N-acylneuraminic acid hydrolase; cytidine monophosphosialic hydrolase; cytidine monophosphosialate hydrolase; cytidine monophosphate-N-acetylneuraminic acid hydrolase; CMP-N-acetylneuraminate hydrolase

History
EC 3.1.4.40 created 1976

References
Kean EL and Bighouse KJ. Cytidine 5'-monophosphosialic acid hydrolase. Subcellular location and properties. J Biol Chem 249:7813-23 (1974) PMID:4372219
